An enzyme class
Reactions measured:
- GTP + D-Glucose 1-phosphate <-> Diphosphate + GDPglucose

EC 2.7.7.34, glucose-1-phosphate guanylyltransferase (SABIO-RK enzyme)
Other names: GTP:alpha-D-glucose-1-phosphate guanylyltransferase; GDP glucose pyrophosphorylase; guanosine diphosphoglucose pyrophosphorylase
Class: Transferases > Transferring phosphorous-containing groups > Nucleotidyltransferases